Pathway figure: GDP-Mannose 3,5-Epimerase: A View on Structure, Mechanism, and Industrial Potential
Paper: GDP-Mannose 3,5-Epimerase: A View on Structure, Mechanism, and Industrial Potential. Koen Beerens, et al. Front Mol Biosci. 2021;8:784142. PMC8787198, F6

Caption: Biocatalytic pathway for the production of l-Gal starting from GDP-Man (as described in ()) in which the GM35E plays a crucial role (black). The theoretical options to start l-Gal synthesis from sucrose are given in red and blue (explanation in main text). SuSy, sucrose synthase; CPa2E, CDP-paratose 2-epimerase; SP, sucrose phosphorylase; AGP, α-d-Glc 1-P phosphatase; VTC1, GDP-Man pyrophosphorylase; VTC2, GDP-l-Gal phosphorylase; VTC4, l-Gal-1-P phosphatase.
